MER2-MEI4-REC114 meiotic recombination initiation complex
Organism: Saccharomyces cerevisiae S288C
Complex Portal accession: CPX-1809

Appears to act as a regulatory subunit for the Spo11 loading onto potential double strand break sites, as an essential part of the initiation of meiotic recombination.

Gene Ontology: condensed nuclear chromosome (GO:0000794); meiotic DNA double-strand break formation (GO:0042138); nucleus (GO:0005634)

Components:
REC107 (Recombination protein 107, UniProt P21651)
MEI4 (Meiosis-specific protein MEI4, UniProt P29467)
REC114 (Meiotic recombination protein REC114, UniProt P32841)

Evidence: biological system reconstruction evidence based on inference from background scientific knowledge used in manual assertion (ECO:0005547)